Automatic matches of the figure's words to Homo sapiens gene names (unchecked): WNK3, OSR1, WNK1, WNK4, VAMP3, VAMP2, CHM

Caption: Signaling events that may increase NKCC-mediated Cl− influx include phosphorylation (star 1), protein trafficking (star 2) or decreases in intracellular Na+ (star 3). Star 1: In contrast to KCC2, phosphorylation of NKCC1 results in an increase in activity, CaMKIIα (downstream of mGluR1/5), PKCδ and ERK have all been shown to increase NKCC1 activity, although it is not known if these kinases directly phosphorylate NKCC1. JNK also increases NKCC1 activity via direct phosphorylation of the co-transporter. A separate family of kinases, which are regulated by tonicity and cellular stress, positively modulate NKCC1. WNK1/4 act via SPAK and/or OSR1 to phosphorylate NKCC1. WNK3 also increases Cl− accumulation via NKCC1 and decreases KCC2 activity, which augments the net effect of NKCC1 stimulation in neurons that express both co-transporters. It is not known if WNK3 directly phosphorylates NKCC1 (and KCC2) or if it acts through SPAK/OSR1. SPAK and OSR1 interact with the N-terminus of NKCC1, where the co-transporter is phosphorylated, making these kinases ideal candidates as integrators of signaling that converges on NKCC1. Star 2: Dynamic regulation of the density of NKCC in the cell membrane may also influence rates of Cl− influx. An increase in intracellular cAMP concentration increases membrane delivery of NKCC2 in a Vamp2/3-dependent fashion. It is not known if this mechanism is also active at NKCC1. Star 3: A drop in the concentration of intracellular Na+ secondary to an increase in Na+/K+-ATPase may result in an increase in NKCC1 activity. This sequence of events may follow the increase in Na+ that occurs in association with an intense burst of neuronal activity. Star A, B and C: Persistent nociceptor activation caused by an intracolonic irritant injection causes an increase in dorsal horn NKCC1 phosphorylation (Star A) and an increase in NKCC1 in the cell membrane (Star B). It is not known if nociceptor spiking associated with this stimulus also contributes to an increase in NKCC1 activity in the dorsal horn (Star C).
Paper: Chloride Regulation in the Pain Pathway. Theodore J Price, et al. Brain Res Rev. ;60(1):149-170. PMC2903433, F4
Pathway figure: Chloride Regulation in the Pain Pathway
